Organism: Homo sapiens
Category: Metabolite Pathway / Metabolic

## Proteins
Solute carrier organic anion transporter family member 1B1 (SLCO1B1, Q9Y6L6)

## Compounds and other labels in the diagram
FAD; Gadoversetamide; Liver

## Description
Gadoversetamide is a drug that is not metabolized by the human body as determined by current research and biotransformer analysis. Gadoversetamide passes through the liver and is then excreted from the body mainly through the kidney.

## References
PMID 29126136, PMID 10358072, PMID 10601278, PMID 10644574

Pathway: FAD Drug Metabolism Pathway (SMP0145448)